Organism: Psychromonas ingrahamii (strain DSM 17664 / CCUG 51855 / 37)

Sub-pathway: N-acetyl-alpha-D-glucosamine 1-phosphate from alpha-D-glucosamine 6-phosphate (route II)
Step 2 of 2: Bifunctional protein GlmU, gene glmU (Ping_3204), UniProt A1SZH6, EC 2.7.7.23, 2.3.1.157
  alpha-D-glucosamine 1-phosphate + acetyl-CoA = N-acetyl-alpha-D-glucosamine 1-phosphate + CoA + H(+) [RHEA:13725]
  N-acetyl-alpha-D-glucosamine 1-phosphate + UTP + H(+) = UDP-N-acetyl-alpha-D-glucosamine + diphosphate [RHEA:13509]
  Cofactors: Mg(2+)
  Location: Cytoplasm
  Evidence for the pathway: by sequence model

Sub-pathway: UDP-N-acetyl-alpha-D-glucosamine from N-acetyl-alpha-D-glucosamine 1-phosphate
Step 1 of 1: Bifunctional protein GlmU, gene glmU (Ping_3204), UniProt A1SZH6, EC 2.7.7.23, 2.3.1.157
  alpha-D-glucosamine 1-phosphate + acetyl-CoA = N-acetyl-alpha-D-glucosamine 1-phosphate + CoA + H(+) [RHEA:13725]
  N-acetyl-alpha-D-glucosamine 1-phosphate + UTP + H(+) = UDP-N-acetyl-alpha-D-glucosamine + diphosphate [RHEA:13509]
  Cofactors: Mg(2+)
  Location: Cytoplasm
  Function: Catalyzes the last two sequential reactions in the de novo biosynthetic pathway for UDP-N-acetylglucosamine (UDP-GlcNAc). The C-terminal domain catalyzes the transfer of acetyl group from acetyl coenzyme A to glucosamine-1-phosphate (GlcN-1-P) to produce N-acetylglucosamine-1-phosphate (GlcNAc-1-P), which is converted into UDP-GlcNAc by the transfer of uridine 5-monophosphate (from uridine 5-triphosphate), a reaction catalyzed by the N-terminal domain.
  Evidence for the pathway: by sequence model

Pathway: UDP-N-acetyl-alpha-D-glucosamine biosynthesis (nucleotide-sugar biosynthesis) in Psychromonas ingrahamii (strain DSM 17664 / CCUG 51855 / 37).
